MONOMER0-4171 (cpd29385) in ModelSEED biochemistry

Formed in:
- ATP + EG12658-MONOMER <=> ADP + MONOMER0-4171 (rxn28746)
Consumed in:
- G7575-MONOMER + MONOMER0-4171 <=> EG12658-MONOMER + MONOMER0-2741 (rxn28668)